coprogen (cpd15437) in ModelSEED biochemistry

formula C35H56FeN6O13, charge 3, mass 820.0; SMILES CC(=O)N[C@@H](CCCN(O)C(=O)/C=C(\C)CCO)C(=O)OCC/C(C)=C/C(=O)N(O)CCC[C@@H]1NC(=O)[C@H](CCCN(O)C(=O)/C=C(\C)CCO)NC1=O.[Fe+3]; InChIKey CNQOFHQPFCWVMD-DWZMLRRXSA-N

Synonyms: ferric coprogen; iron(III)-coprogen

MetaCyc CPD0-621; BiGG cpgn

Formed in:
- H2O [inside] + ATP [inside] + coprogen [outside] => ADP [inside] + Phosphate [inside] + H+ [inside] + coprogen [inside] (rxn08245)
- Fe+3 + coprogen unloaded (no Fe(III)) <=> coprogen (rxn08246)
- H+ [outside] + coprogen [third compartment] <=> H+ [inside] + coprogen [outside] (rxn08250)
- coprogen [outside] <=> coprogen [inside] (rxn28601)
- H+ [outside] + coprogen [outside] <=> H+ [inside] + coprogen [outside] (rxn60757)
Consumed in:
- FADH2 + 2 coprogen => FAD + 2 H+ + 2 Fe+2 + 2 coprogen unloaded (no Fe(III)) (rxn08247)
- FMNH2 + 2 coprogen => FMN + 2 H+ + 2 Fe+2 + 2 coprogen unloaded (no Fe(III)) (rxn08248)
- Reduced riboflavin + 2 coprogen <=> 2 H+ + Riboflavin + 2 Fe+2 + 2 coprogen unloaded (no Fe(III)) (rxn08249)